# CEP41
Organism: Homo sapiens
Identifier: Q9BYV8
Protein name: Centrosomal protein of 41 kDa

Regulation collected from pathway and interaction resources:
1. CSNK1E (Casein kinase I isoform epsilon) acts on CEP41 [NetworKIN, Wang; PMID 17570479]
2. AR (Androgen receptor) regulates transcription of CEP41 [HTRIdb; PMID 20610535]
3. hsa-miR-23a-3p targets the mRNA of CEP41 [miRTarBase; PMID 37372085]

Intercellular roles and location: intracellular